MetaCyc pathway class: Adenosylcobalamin de novo Biosynthesis

ModelSEED biochemistry holds 59 reactions in this class.

Broader classes: Adenosylcobamide Biosynthesis; Cobamide de novo Biosynthesis; Cobamide Biosynthesis; Vitamin Biosynthesis; Cofactor, Prosthetic Group, Electron Carrier, and Vitamin Biosynthesis

Narrower classes: cob(II)yrinate a,c-diamide biosynthesis

Pathways whose reactions all fall in this class (9):
- 5,6-dimethylbenzimidazole biosynthesis I (aerobic) (6 reactions)
- adenosylcobalamin biosynthesis from adenosylcobinamide-GDP I (3 reactions)
- adenosylcobalamin biosynthesis I (anaerobic) (48 reactions)
- adenosylcobalamin biosynthesis II (aerobic) (40 reactions)
- adenosylcobinamide-GDP biosynthesis from cobyrinate a,c-diamide (8 reactions)
- aminopropanol phosphate biosynthesis I (2 reactions)
- cob(II)yrinate a,c-diamide biosynthesis I (early cobalt insertion) (21 reactions)
- cob(II)yrinate a,c-diamide biosynthesis II (late cobalt incorporation) (13 reactions)
- tetrapyrrole biosynthesis I (from glutamate) (8 reactions)